Commd5 (MGI:MGI:1913648)
Organism: Mus musculus
Type: Gene Ontology causal activity model

Annotated activities:
- Commd5 has no recorded molecular function [no data found: GO_REF:0000015]
Other statements:
- Commd5 (located in nucleus) [sequence orthology: GO_REF:0000008]